IMP biosynthesis via salvage pathway in Ferroglobus placidus (strain DSM 10642 / AEDII12DO)

Class: Purine metabolism

Sub-pathway: IMP from hypoxanthine
Step 1 of 1: Hypoxanthine/guanine phosphoribosyltransferase, gene hpt (Ferp_2109), UniProt D3S0H7, EC 2.4.2.8
  IMP + diphosphate = hypoxanthine + 5-phospho-alpha-D-ribose 1-diphosphate [RHEA:17973]
  GMP + diphosphate = guanine + 5-phospho-alpha-D-ribose 1-diphosphate [RHEA:25424]
  Location: Cytoplasm
  Function: Catalyzes a salvage reaction resulting in the formation of IMP that is energically less costly than de novo synthesis.
  Evidence for the pathway: by sequence model
